Reaction: hydrogencarbonate (MNXM1094693) [side 1] + sulfate (MNXM58) [side 2] = hydrogencarbonate (MNXM1094693) [side 2] + sulfate (MNXM58) [side 1]
Mass and charge balanced. Transport between compartments.
Compounds:
- hydrogencarbonate (MNXM1094693; chebi:17544), CHO3, charge -1, SMILES [H]OC(=O)[O-]
- sulfate (MNXM58; chebi:16189), O4S, charge -2, SMILES O=S(=O)([O-])[O-]

The same reaction in each source database:
- BiGG: Sulfate [cytosol] + Bicarbonate [extracellular] = Bicarbonate [cytosol] + Sulfate [extracellular]
- VMH: Bicarbonate [cytosol] + sulfate [extracellular] => Bicarbonate [extracellular] + sulfate [cytosol]

Names: Zinc (Zn2+)-Iron (Fe2+) Permease (Zip),
EC numbers: 2.A.53.2.2
Source identifiers: BiGG r2439, VMH r2439
MetaNetX MNXR163371
